A logical model


Species
- Succinyl-CoA_space_ligase_complex_mitochondrial_space_matrix: symbol csa1916; levels 0-1; fixed; Reactome REACT_5440.1; Reactome REACT_5345.1; hgnc SUCLG2; UniProt Q96I99 SUCLG2; refseq NM_003848; hgnc 11450; Ensembl ENSG00000172340; GeneID 8801
- malate_space_dehydrogenase_space_2_complex: symbol csa1897; levels 0-1; fixed; Reactome REACT_11471.1; Ensembl ENSG00000146701; hgnc 6971; GeneID 4191; hgnc MDH2; refseq NM_005918; UniProt P40926 MDH2
- fumarate_space_hydratase_complex: symbol csa1919; levels 0-1; fixed; Reactome REACT_21885.1; refseq NM_000143; Ensembl ENSG00000091483; hgnc FH; GeneID 2271; hgnc 3700; UniProt P07954 FH
- PDP2:PDPR_complex: symbol csa1898; levels 0-1; fixed; UniProt Q9P2J9 PDP2; Ensembl ENSG00000172840; GeneID 57546; refseq NM_020786; hgnc 30263; hgnc PDP2
- isocitrate_space_dehydrogenase_complex: symbol csa1902; levels 0-1; Reactome REACT_21933.1; refseq NM_001289910; GeneID 3418; UniProt P48735 IDH2; hgnc IDH2; Ensembl ENSG00000182054; hgnc 5383; CHEBI:29035
- Succinyl-CoA_space_ligase_complex_mitochondrial_space_matrix: symbol csa1899; levels 0-1; fixed; Reactome REACT_5440.1; Reactome REACT_5345.1; hgnc 11448; hgnc SUCLA2; refseq NM_003850; Ensembl ENSG00000136143; UniProt Q9P2R7 SUCLA2; GeneID 8803
- mitochondrial_space_pyruvate_space_carrier_complex: symbol csa1914; levels 0-1; fixed; Ensembl ENSG00000060762; GeneID 51660; hgnc MPC1; UniProt Q9Y5U8 MPC1; refseq NM_016098; hgnc 21606; GeneID 25874; UniProt O95563 MPC2
- pyruvate_space_dehydrogenase_space_complex_complex_mitochondrial_space_matrix: symbol csa1949; levels 0-1; Reactome REACT_5500.1; GO:0005967; UniProt O00330 PDHX; hgnc PDHX; refseq NM_003477; GeneID 8050; Ensembl ENSG00000110435; hgnc 21350
- PDP1:PDPR_complex: symbol csa1901; levels 0-1; fixed; UniProt Q9P0J1 PDP1; refseq NM_018444; Ensembl ENSG00000164951; hgnc 9279; hgnc PDP1; GeneID 54704
- PDK_space_isoforms_complex: symbol csa1921; levels 0-1; fixed; UniProt Q16654 PDK4; hgnc PDK4; hgnc 8812; GeneID 5166; Ensembl ENSG00000004799; refseq NM_002612; hgnc 8810; GeneID 5164
- alpha-ketoglutarate_space_dehydrogenase_complex: symbol csa1910; levels 0-1; fixed; Reactome REACT_5646.1; GO:0045252; CHEBI:29108
- pyruvate_space_dehydrogenase_space_complex_complex_mitochondrial_space_matrix: symbol csa1895; levels 0-1; Reactome REACT_5500.1; GO:0005967; hgnc DLAT; GeneID 1737; hgnc 2896; UniProt P10515 DLAT; Ensembl ENSG00000150768; refseq NM_001931
- isocitrate_space_dehydrogenase_space_3_complex: symbol csa1896; levels 0-1; fixed; GO:0005962; CHEBI:29035; refseq NM_001258384; Ensembl ENSG00000101365; hgnc IDH3B; UniProt O43837 IDH3B; GeneID 3420; hgnc 5385
- Ca2+_ion: symbol sa11864; levels 0-1; fixed; CHEBI:29108
- GP4G_simple_molecule: symbol sa12297; levels 0-1; fixed; CHEBI:15883
- fumaric_space_acid_simple_molecule: symbol sa11889; levels 0-1; Reactome REACT_5289.1; CHEBI:29806
- phosphate(3-)_simple_molecule: symbol sa11857; levels 0-1; PubChem 1061; cas 14265-44-2; KEGG C00009; CHEBI:18367; Reactome REACT_5781.1; HMDB HMDB0001429
- NAD(+)_simple_molecule: symbol sa11975; levels 0-1; KEGG C00003; cas 53-84-9; PubChem 5893; Reactome REACT_4970.1; CHEBI:15846; HMDB HMDB0000902
- ATP_simple_molecule: symbol sa11930; levels 0-1; CHEBI:15422; PubChem 5957; cas 56-65-5; HMDB HMDB0000538; KEGG C00002
- NADH_simple_molecule: symbol sa11896; levels 0-1; Reactome REACT_2390.1; KEGG C00004; HMDB HMDB0001487; cas 58-68-4; CHEBI:16908; PubChem 928
- GLUD1: symbol sa11962; levels 0-1; GeneID 2746; hgnc 4335; UniProt P00367 GLUD1; Ensembl ENSG00000148672; refseq NM_005271; hgnc GLUD1
- H+_ion_mitochondrial_space_matrix: symbol sa11966; levels 0-1; CHEBI:15378
- GDP_simple_molecule: symbol sa11863; levels 0-1; fixed; HMDB HMDB0001201; CHEBI:17552; cas 146-91-8; Reactome REACT_3998.1; KEGG C00035; PubChem 8977
- L2HGDH: symbol sa12216; levels 0-1; fixed; refseq NM_024884; UniProt Q9H9P8 L2HGDH; hgnc 20499; GeneID 79944; Ensembl ENSG00000087299; hgnc L2HGDH
- ADP_simple_molecule: symbol sa11967; levels 0-1; HMDB HMDB0001341; cas 58-64-0; KEGG C00008; PubChem 6022; CHEBI:16761
- FADH2_simple_molecule: symbol sa11923; levels 0-1; CHEBI:17877; HMDB HMDB0001197; PubChem 446013; KEGG C01352; cas 146-14-5
- coenzyme_space_A_simple_molecule: symbol sa11907; levels 0-1; CHEBI:15346; Reactome REACT_3654.2
- PC: symbol sa11979; levels 0-1; fixed; hgnc PC; hgnc 8636; refseq NM_001040716; UniProt P11498 PC; Ensembl ENSG00000173599; GeneID 5091
- H2O_simple_molecule: symbol sa11856; levels 0-1; HMDB HMDB0002111; CHEBI:15377; PubChem 962; cas 7732-18-5; KEGG C00001
- succinic_space_semialdehyde_simple_molecule: symbol sa11976; levels 0-1; CHEBI:16265; cas 692-29-5; HMDB HMDB0001259; PubChem 1112; Reactome REACT_24442.1; KEGG C00232
- ACO2: symbol sa11955; levels 0-1; fixed; hgnc ACO2; GeneID 50; hgnc 118; refseq NM_001098; Ensembl ENSG00000100412; UniProt Q99798 ACO2
- (5-hydroxyindol-3-yl)acetaldehyde_simple_molecule: symbol sa11883; levels 0-1; fixed; Reactome REACT_17970.1; CHEBI:50157; HMDB HMDB0004073; KEGG C05634; cas 1892-21-3; PubChem 74688
- (S)-2-hydroxyglutaric_space_acid_simple_molecule: symbol sa11973; levels 0-1; Reactome REACT_25542.1; CHEBI:32797
- Mg2+_ion: symbol sa11932; levels 0-1; fixed; Reactome REACT_5401.1; CHEBI:18420
- L-glutamate(2-)_simple_molecule: symbol sa11855; levels 0-1; fixed; CHEBI:29988
- CO2_simple_molecule: symbol sa11946; levels 0-1; CHEBI:16526; PubChem 280; HMDB HMDB0001967; KEGG C00011; cas 124-38-9
- Zn2+_ion: symbol sa11940; levels 0-1; fixed; CHEBI:29105
- succinyl-CoA_simple_molecule: symbol sa11935; levels 0-1; HMDB HMDB0001022; KEGG C00091; Reactome REACT_2852.1; cas 604-98-8; CHEBI:15380; PubChem 439161
- NADPH_simple_molecule: symbol sa11914; levels 0-1; KEGG C00005; HMDB HMDB0000221; CHEBI:16474; cas 53-57-6; PubChem 22833512
- Mn2+_ion: symbol sa12001; levels 0-1; fixed; CHEBI:29035
- D2HGDH: symbol sa11881; levels 0-1; fixed; UniProt Q8N465 D2HGDH; hgnc 28358; GeneID 728294; refseq NM_152783; hgnc D2HGDH; Ensembl ENSG00000180902
- GTP_simple_molecule: symbol sa12294; levels 0-1; Reactome REACT_4430.1; cas 86-01-1; PubChem 6830; KEGG C00044; HMDB HMDB0001273; CHEBI:15996
- FAD_simple_molecule: symbol sa11887; levels 0-1; fixed; KEGG C00016; HMDB HMDB0001248; PubChem 643975; CHEBI:16238; cas 146-14-5
- pyruvate_simple_molecule_mitochondrial_space_matrix: symbol sa11945; levels 0-1; Reactome REACT_3219.1; CHEBI:15361
- ACSS1: symbol sa11901; levels 0-1; fixed; hgnc ACSS1; Ensembl ENSG00000154930; refseq NM_032501; GeneID 84532; UniProt Q9NUB1 ACSS1; hgnc 16091
- CS: symbol sa11950; levels 0-1; fixed; hgnc CS; hgnc 2422; refseq NM_004077; Ensembl ENSG00000062485; UniProt O75390 CS; GeneID 1431
- citrate(3-)_simple_molecule: symbol sa11922; levels 0-1; KEGG C00158; PubChem 311; CHEBI:30769; CHEBI:16947; Reactome REACT_2769.1; HMDB HMDB0000094; cas 77-92-9
- acetate_simple_molecule: symbol sa11980; levels 0-1; CHEBI:30089; KEGG C00033
- ADHFE1: symbol sa11987; levels 0-1; fixed; hgnc 16354; UniProt Q8IWW8 ADHFE1; GeneID 137872; refseq NM_144650; hgnc ADHFE1; Ensembl ENSG00000147576
- 4-hydroxybutyrate_simple_molecule: symbol sa11852; levels 0-1; cas 591-81-1; CHEBI:16724; KEGG C00989; Reactome REACT_26786.1; HMDB HMDB0015507; PubChem 3037032
- H+_ion_mitochondrial_space_matrix: symbol sa11902; levels 0-1; CHEBI:15378
- pyruvate_simple_molecule_neuron: symbol sa12024; levels 0-1; fixed; Reactome REACT_3219.1; CHEBI:15361
- H+_ion_neuron: symbol sa11871; levels 0-1; fixed; CHEBI:15378
- ALDH2: symbol sa11944; levels 0-1; fixed; hgnc ALDH2; GeneID 217; Ensembl ENSG00000111275; refseq NM_000690; hgnc 404; UniProt P05091 ALDH2
- succinic_space_acid_simple_molecule: symbol sa11865; levels 0-1; KEGG C19806; CHEBI:45969; CHEBI:15741; PubChem 14925; HMDB HMDB0031193; Reactome REACT_2775.1; cas 99-14-9
- SIRT3: symbol sa11867; levels 0-1; fixed; GeneID 23410; hgnc SIRT3; UniProt Q9NTG7 SIRT3; hgnc 14931; refseq NM_001017524; Ensembl ENSG00000142082
- 2-oxoglutaric_space_acid_simple_molecule: symbol sa12015; levels 0-1; KEGG C00026; Reactome REACT_3871.1; CHEBI:30915; cas 328-50-7; PubChem 51; HMDB HMDB0000208
- (5-hydroxyindol-3-yl)acetic_space_acid_simple_molecule: symbol sa11908; levels 0-1; Reactome REACT_17511.1; cas 54-16-0; KEGG C05635; PubChem 1826; HMDB HMDB0000763; CHEBI:27823
- (S)-malate(2-)_simple_molecule: symbol sa11854; levels 0-1; KEGG C00149; HMDB HMDB0000156; PubChem 222656; Reactome REACT_4778.1; CHEBI:30797; CHEBI:15589; cas 97-67-6
- acetyl-CoA_simple_molecule: symbol sa11964; levels 0-1; CHEBI:15351; HMDB HMDB0001206; PubChem 444493; Reactome REACT_3839.1; cas 72-89-9; KEGG C00024
- oxaloacetate(2-)_simple_molecule: symbol sa11939; levels 0-1; PubChem 970; CHEBI:30744; KEGG C00036; cas 328-42-7; HMDB HMDB0000223; Reactome REACT_5376.1; CHEBI:16452
- ammonium_simple_molecule: symbol sa11938; levels 0-1; CHEBI:28938
- NUDT2: symbol sa12293; levels 0-1; fixed; hgnc 8049; GeneID 318; hgnc NUDT2; Ensembl ENSG00000164978; UniProt P50583 NUDT2; refseq NM_001161
- acetaldehyde_simple_molecule: symbol sa11929; levels 0-1; fixed; CHEBI:15343; HMDB HMDB0000990; cas 75-07-0; KEGG C00084; PubChem 177
- GMP_simple_molecule: symbol sa12295; levels 0-1; PubChem 6804; HMDB HMDB0001397; cas 85-32-5; CHEBI:17345; KEGG C00144
- isocitric_space_acid_simple_molecule: symbol sa11972; levels 0-1; CHEBI:30887; KEGG C00311; cas 320-77-4; PubChem 1198; HMDB HMDB0000193
- NADP(+)_simple_molecule: symbol sa11948; levels 0-1; fixed; CHEBI:18009; KEGG C00006; cas 53-59-8; PubChem 5886; HMDB HMDB0000217
- Co2+_ion: symbol sa11927; levels 0-1; fixed; CHEBI:48828; Reactome REACT_26586.1

Logical rules
- isocitrate_space_dehydrogenase_complex: level 1 if sa11867 = 1; otherwise 0
   inputs: SIRT3 (activates)
   PMID 21094524, PMID 21658599
- pyruvate_space_dehydrogenase_space_complex_complex_mitochondrial_space_matrix (csa1949): level 1 if (sa11964 = 1 or csa1921 = 1 or sa11896 = 1) and csa1895 = 1 and sa11930 = 1 and sa11945 = 0; otherwise 0
   inputs: pyruvate_space_dehydrogenase_space_complex_complex_mitochondrial_space_matrix (csa1895) (activates), ATP_simple_molecule (activates), acetyl-CoA_simple_molecule (activates), PDK_space_isoforms_complex (activates), pyruvate_simple_molecule_mitochondrial_space_matrix (inhibits), NADH_simple_molecule (activates)
   PMID 12676647, PMID 9405293, PMID 11485553, PMID 8798399, PMID 11486000, PMID 15491150
- pyruvate_space_dehydrogenase_space_complex_complex_mitochondrial_space_matrix (csa1895): level 1 if (csa1901 = 1 or sa11864 = 1 or sa11932 = 1) and csa1949 = 1 and sa11856 = 1 or (csa1898 = 1 or sa11932 = 1) and csa1949 = 1 and sa11856 = 1; otherwise 0
   inputs: pyruvate_space_dehydrogenase_space_complex_complex_mitochondrial_space_matrix (csa1949) (activates), H2O_simple_molecule (activates), PDP1:PDPR_complex (activates), Ca2+_ion (activates), Mg2+_ion (activates), PDP2:PDPR_complex (activates)
   PMID 9395502, PMID 15855260, PMID 12676647, PMID 20144582, PMID 17532339, PMID 9651365
- fumaric_space_acid_simple_molecule: level 1 if sa11854 = 1 and csa1919 = 1; otherwise 0
   inputs: (S)-malate(2-)_simple_molecule (activates), fumarate_space_hydratase_complex (activates)
   PMID 8200987
- phosphate(3-)_simple_molecule: level 1 if sa11945 = 1 and sa11930 = 1 and sa11946 = 1 and sa11979 = 1 or (csa1901 = 1 or sa11864 = 1 or sa11932 = 1) and csa1949 = 1 and sa11856 = 1 or (csa1898 = 1 or sa11932 = 1) and csa1949 = 1 and sa11856 = 1; otherwise 0
   inputs: pyruvate_simple_molecule_mitochondrial_space_matrix (activates), ATP_simple_molecule (activates), CO2_simple_molecule (activates), PC (activates), pyruvate_space_dehydrogenase_space_complex_complex_mitochondrial_space_matrix (csa1949) (activates), H2O_simple_molecule (activates), PDP1:PDPR_complex (activates), Ca2+_ion (activates), Mg2+_ion (activates), PDP2:PDPR_complex (activates)
   PMID 9395502, PMID 15855260, PMID 12676647, PMID 20144582, PMID 17532339, PMID 9651365
- NAD(+)_simple_molecule: level 1 if sa11939 = 1 and sa11966 = 1 and sa11896 = 1 and csa1897 = 1; otherwise 0
   inputs: oxaloacetate(2-)_simple_molecule (activates), H+_ion_mitochondrial_space_matrix (sa11966) (activates), NADH_simple_molecule (activates), malate_space_dehydrogenase_space_2_complex (activates)
   PMID 16740313
- ATP_simple_molecule: level 1 if sa11935 = 1 and sa11857 = 1 and sa11967 = 1 and csa1899 = 1; otherwise 0
   inputs: succinyl-CoA_simple_molecule (activates), phosphate(3-)_simple_molecule (activates), ADP_simple_molecule (activates), Succinyl-CoA_space_ligase_complex_mitochondrial_space_matrix (csa1899) (activates)
   PMID 9765290, PMID 9765291, PMID 13181903, PMID 15877282, PMID 15234968, PMID 10727444
- NADH_simple_molecule: level 1 if (csa1896 = 1 or sa11967 = 1 or sa11864 = 1) and sa11972 = 1 and sa11975 = 1 or sa11945 = 1 and sa11907 = 1 and sa11975 = 1 and csa1895 = 1 or (csa1910 = 1 or sa11864 = 1) and sa12015 = 1 and sa11907 = 1 and sa11975 = 1 or sa11854 = 1 and sa11975 = 1 and csa1897 = 1 or sa11855 = 1 and sa11856 = 1 and sa11975 = 1 and sa11962 = 1; otherwise 0
   inputs: isocitric_space_acid_simple_molecule (activates), NAD(+)_simple_molecule (activates), isocitrate_space_dehydrogenase_space_3_complex (activates), ADP_simple_molecule (activates), Ca2+_ion (activates), pyruvate_simple_molecule_mitochondrial_space_matrix (activates), coenzyme_space_A_simple_molecule (activates), pyruvate_space_dehydrogenase_space_complex_complex_mitochondrial_space_matrix (csa1895) (activates), 2-oxoglutaric_space_acid_simple_molecule (activates), alpha-ketoglutarate_space_dehydrogenase_complex (activates), (S)-malate(2-)_simple_molecule (activates), malate_space_dehydrogenase_space_2_complex (activates), L-glutamate(2-)_simple_molecule (activates), H2O_simple_molecule (activates), GLUD1 (activates)
   PMID 20144582, PMID 20435888, PMID 14555658, PMID 19413950, PMID 17432878, PMID 16737955
- GLUD1: level 1 if sa11867 = 1; otherwise 0
   inputs: SIRT3 (activates)
   PMID 18680753
- H+_ion_mitochondrial_space_matrix (sa11966): level 1 if (csa1910 = 1 or sa11864 = 1) and sa12015 = 1 and sa11907 = 1 and sa11975 = 1 or (csa1896 = 1 or sa11967 = 1 or sa11864 = 1) and sa11972 = 1 and sa11975 = 1 or sa11854 = 1 and sa11975 = 1 and csa1897 = 1 or sa11855 = 1 and sa11856 = 1 and sa11975 = 1 and sa11962 = 1 or sa11972 = 1 and sa11948 = 1 and csa1902 = 1 or sa11945 = 1 and sa11907 = 1 and sa11975 = 1 and csa1895 = 1; otherwise 0
   inputs: 2-oxoglutaric_space_acid_simple_molecule (activates), coenzyme_space_A_simple_molecule (activates), NAD(+)_simple_molecule (activates), alpha-ketoglutarate_space_dehydrogenase_complex (activates), Ca2+_ion (activates), isocitric_space_acid_simple_molecule (activates), isocitrate_space_dehydrogenase_space_3_complex (activates), ADP_simple_molecule (activates), (S)-malate(2-)_simple_molecule (activates), malate_space_dehydrogenase_space_2_complex (activates), L-glutamate(2-)_simple_molecule (activates), H2O_simple_molecule (activates), GLUD1 (activates), NADP(+)_simple_molecule (activates), isocitrate_space_dehydrogenase_complex (activates), pyruvate_simple_molecule_mitochondrial_space_matrix (activates), pyruvate_space_dehydrogenase_space_complex_complex_mitochondrial_space_matrix (csa1895) (activates)
   PMID 11752427, PMID 20144582, PMID 15946682, PMID 9727038, PMID 19413950, PMID 2188967
- ADP_simple_molecule: level 1 if sa11945 = 1 and sa11930 = 1 and sa11946 = 1 and sa11979 = 1 or (sa11964 = 1 or csa1921 = 1 or sa11896 = 1) and csa1895 = 1 and sa11930 = 1 and sa11945 = 0; otherwise 0
   inputs: pyruvate_simple_molecule_mitochondrial_space_matrix (regulates), ATP_simple_molecule (activates), CO2_simple_molecule (activates), PC (activates), pyruvate_space_dehydrogenase_space_complex_complex_mitochondrial_space_matrix (csa1895) (activates), acetyl-CoA_simple_molecule (activates), PDK_space_isoforms_complex (activates), NADH_simple_molecule (activates)
   PMID 12676647, PMID 9405293, PMID 11485553, PMID 8798399, PMID 11486000, PMID 15491150
- FADH2_simple_molecule: level 1 if (sa11881 = 1 or sa11940 = 1 or sa11927 = 1 or sa12001 = 1) and sa11973 = 1 and sa11887 = 1 or sa11973 = 1 and sa11887 = 1 and sa12216 = 1; otherwise 0
   inputs: (S)-2-hydroxyglutaric_space_acid_simple_molecule (activates), FAD_simple_molecule (activates), D2HGDH (activates), Zn2+_ion (activates), Co2+_ion (activates), Mn2+_ion (activates), L2HGDH (activates)
   PMID 7564244, PMID 15070399, PMID 16435184, PMID 16005139, PMID 15385440, PMID 15548604
- coenzyme_space_A_simple_molecule: level 1 if sa11939 = 1 and sa11964 = 1 and sa11856 = 1 and sa11950 = 1 or sa11935 = 1 and sa11857 = 1 and sa11863 = 1 and csa1916 = 1 or sa11935 = 1 and sa11857 = 1 and sa11967 = 1 and csa1899 = 1; otherwise 0
   inputs: oxaloacetate(2-)_simple_molecule (activates), acetyl-CoA_simple_molecule (activates), H2O_simple_molecule (activates), CS (activates), succinyl-CoA_simple_molecule (activates), phosphate(3-)_simple_molecule (activates), GDP_simple_molecule (activates), Succinyl-CoA_space_ligase_complex_mitochondrial_space_matrix (csa1916) (activates), ADP_simple_molecule (activates), Succinyl-CoA_space_ligase_complex_mitochondrial_space_matrix (csa1899) (activates)
   PMID 9809442, PMID 9792662, PMID 9765290, PMID 9765291, PMID 13181903, PMID 17668387
- H2O_simple_molecule: level 1 if sa11854 = 1 and csa1919 = 1; otherwise 0
   inputs: (S)-malate(2-)_simple_molecule (activates), fumarate_space_hydratase_complex (activates)
   PMID 8200987
- succinic_space_semialdehyde_simple_molecule: level 1 if sa12015 = 1 and sa11852 = 1 and sa11987 = 1; otherwise 0
   inputs: 2-oxoglutaric_space_acid_simple_molecule (activates), 4-hydroxybutyrate_simple_molecule (activates), ADHFE1 (activates)
   PMID 16435184, PMID 3182820
- (S)-2-hydroxyglutaric_space_acid_simple_molecule: level 1 if sa12015 = 1 and sa11852 = 1 and sa11987 = 1; otherwise 0
   inputs: 2-oxoglutaric_space_acid_simple_molecule (activates), 4-hydroxybutyrate_simple_molecule (activates), ADHFE1 (activates)
   PMID 16435184, PMID 3182820
- CO2_simple_molecule: level 1 if (csa1896 = 1 or sa11967 = 1 or sa11864 = 1) and sa11972 = 1 and sa11975 = 1 or sa11945 = 1 and sa11907 = 1 and sa11975 = 1 and csa1895 = 1 or sa11972 = 1 and sa11948 = 1 and csa1902 = 1 or (csa1910 = 1 or sa11864 = 1) and sa12015 = 1 and sa11907 = 1 and sa11975 = 1; otherwise 0
   inputs: isocitric_space_acid_simple_molecule (activates), NAD(+)_simple_molecule (activates), isocitrate_space_dehydrogenase_space_3_complex (activates), ADP_simple_molecule (activates), Ca2+_ion (activates), pyruvate_simple_molecule_mitochondrial_space_matrix (activates), coenzyme_space_A_simple_molecule (activates), pyruvate_space_dehydrogenase_space_complex_complex_mitochondrial_space_matrix (csa1895) (activates), NADP(+)_simple_molecule (activates), isocitrate_space_dehydrogenase_complex (activates), 2-oxoglutaric_space_acid_simple_molecule (activates), alpha-ketoglutarate_space_dehydrogenase_complex (activates)
   PMID 20144582, PMID 20435888, PMID 14555658, PMID 19413950, PMID 17432878, PMID 16737955
- succinyl-CoA_simple_molecule: level 1 if (csa1910 = 1 or sa11864 = 1) and sa12015 = 1 and sa11907 = 1 and sa11975 = 1; otherwise 0
   inputs: 2-oxoglutaric_space_acid_simple_molecule (activates), coenzyme_space_A_simple_molecule (activates), NAD(+)_simple_molecule (activates), alpha-ketoglutarate_space_dehydrogenase_complex (activates), Ca2+_ion (activates)
   PMID 11752427, PMID 20144582, PMID 15946682, PMID 9727038, PMID 19413950, PMID 2188967
- NADPH_simple_molecule: level 1 if sa11972 = 1 and sa11948 = 1 and csa1902 = 1; otherwise 0
   inputs: isocitric_space_acid_simple_molecule (activates), NADP(+)_simple_molecule (activates), isocitrate_space_dehydrogenase_complex (activates)
   PMID 12207025
- GTP_simple_molecule: level 1 if sa12297 = 1 and sa11856 = 1 and sa12293 = 1 or sa11935 = 1 and sa11857 = 1 and sa11863 = 1 and csa1916 = 1; otherwise 0
   inputs: GP4G_simple_molecule (activates), H2O_simple_molecule (activates), NUDT2 (activates), succinyl-CoA_simple_molecule (activates), phosphate(3-)_simple_molecule (activates), GDP_simple_molecule (activates), Succinyl-CoA_space_ligase_complex_mitochondrial_space_matrix (csa1916) (activates)
   PMID 9765290, PMID 9765291, PMID 13181903, PMID 17668387, PMID 15234968, PMID 10727444
- pyruvate_simple_molecule_mitochondrial_space_matrix: level 1 if sa12024 = 1 and sa11871 = 1 and csa1914 = 1; otherwise 0
   inputs: pyruvate_simple_molecule_neuron (activates), H+_ion_neuron (activates), mitochondrial_space_pyruvate_space_carrier_complex (activates)
   PMID 11945601, PMID 27928028
- citrate(3-)_simple_molecule: level 1 if sa11939 = 1 and sa11964 = 1 and sa11856 = 1 and sa11950 = 1; otherwise 0
   inputs: oxaloacetate(2-)_simple_molecule (activates), acetyl-CoA_simple_molecule (activates), H2O_simple_molecule (activates), CS (activates)
   PMID 9809442, PMID 9792662
- acetate_simple_molecule: level 1 if sa11929 = 1 and sa11944 = 1; otherwise 0
   inputs: acetaldehyde_simple_molecule (activates), ALDH2 (activates)
- 4-hydroxybutyrate_simple_molecule: level 1 if sa11973 = 1 and sa11976 = 1 and sa11987 = 1; otherwise 0
   inputs: (S)-2-hydroxyglutaric_space_acid_simple_molecule (activates), succinic_space_semialdehyde_simple_molecule (activates), ADHFE1 (activates)
   PMID 16435184, PMID 3182820
- H+_ion_mitochondrial_space_matrix (sa11902): level 1 if sa12024 = 1 and sa11871 = 1 and csa1914 = 1; otherwise 0
   inputs: pyruvate_simple_molecule_neuron (activates), H+_ion_neuron (activates), mitochondrial_space_pyruvate_space_carrier_complex (activates)
   PMID 11945601, PMID 27928028
- succinic_space_acid_simple_molecule: level 1 if sa11935 = 1 and sa11857 = 1 and sa11863 = 1 and csa1916 = 1 or sa11935 = 1 and sa11857 = 1 and sa11967 = 1 and csa1899 = 1; otherwise 0
   inputs: succinyl-CoA_simple_molecule (activates), phosphate(3-)_simple_molecule (activates), GDP_simple_molecule (activates), Succinyl-CoA_space_ligase_complex_mitochondrial_space_matrix (csa1916) (activates), ADP_simple_molecule (activates), Succinyl-CoA_space_ligase_complex_mitochondrial_space_matrix (csa1899) (activates)
   PMID 9765290, PMID 9765291, PMID 13181903, PMID 17668387, PMID 15234968, PMID 10727444
- 2-oxoglutaric_space_acid_simple_molecule: level 1 if (sa11881 = 1 or sa11940 = 1 or sa11927 = 1 or sa12001 = 1) and sa11973 = 1 and sa11887 = 1 or sa11855 = 1 and sa11856 = 1 and sa11975 = 1 and sa11962 = 1 or sa11973 = 1 and sa11887 = 1 and sa12216 = 1 or sa11972 = 1 and sa11948 = 1 and csa1902 = 1 or (csa1896 = 1 or sa11967 = 1 or sa11864 = 1) and sa11972 = 1 and sa11975 = 1 or sa11973 = 1 and sa11976 = 1 and sa11987 = 1; otherwise 0
   inputs: (S)-2-hydroxyglutaric_space_acid_simple_molecule (activates), FAD_simple_molecule (activates), D2HGDH (activates), Zn2+_ion (activates), Co2+_ion (activates), Mn2+_ion (activates), L-glutamate(2-)_simple_molecule (activates), H2O_simple_molecule (activates), NAD(+)_simple_molecule (activates), GLUD1 (activates), L2HGDH (activates), isocitric_space_acid_simple_molecule (activates), NADP(+)_simple_molecule (activates), isocitrate_space_dehydrogenase_complex (activates), isocitrate_space_dehydrogenase_space_3_complex (activates), ADP_simple_molecule (activates), Ca2+_ion (activates), succinic_space_semialdehyde_simple_molecule (activates), ADHFE1 (activates)
   PMID 7564244, PMID 15070399, PMID 16435184, PMID 16005139, PMID 15385440, PMID 15548604
- (5-hydroxyindol-3-yl)acetic_space_acid_simple_molecule: level 1 if sa11883 = 1 and sa11944 = 1; otherwise 0
   inputs: (5-hydroxyindol-3-yl)acetaldehyde_simple_molecule (activates), ALDH2 (activates)
   PMID 17010132, PMID 8778744
- (S)-malate(2-)_simple_molecule: level 1 if sa11889 = 1 and sa11856 = 1 and csa1919 = 1 or sa11939 = 1 and sa11966 = 1 and sa11896 = 1 and csa1897 = 1; otherwise 0
   inputs: fumaric_space_acid_simple_molecule (activates), H2O_simple_molecule (activates), fumarate_space_hydratase_complex (activates), oxaloacetate(2-)_simple_molecule (activates), H+_ion_mitochondrial_space_matrix (sa11966) (activates), NADH_simple_molecule (activates), malate_space_dehydrogenase_space_2_complex (activates)
   PMID 8200987, PMID 16740313
- acetyl-CoA_simple_molecule: level 1 if sa11945 = 1 and sa11907 = 1 and sa11975 = 1 and csa1895 = 1 or sa11980 = 1 and sa11901 = 1; otherwise 0
   inputs: pyruvate_simple_molecule_mitochondrial_space_matrix (activates), coenzyme_space_A_simple_molecule (activates), NAD(+)_simple_molecule (activates), pyruvate_space_dehydrogenase_space_complex_complex_mitochondrial_space_matrix (csa1895) (activates), acetate_simple_molecule (activates), ACSS1 (activates)
   PMID 11752427, PMID 15946682, PMID 10679936, PMID 15138885, PMID 2188967, PMID 16049940
- oxaloacetate(2-)_simple_molecule: level 1 if sa11945 = 1 and sa11930 = 1 and sa11946 = 1 and sa11979 = 1 or sa11854 = 1 and sa11975 = 1 and csa1897 = 1; otherwise 0
   inputs: pyruvate_simple_molecule_mitochondrial_space_matrix (activates), ATP_simple_molecule (activates), CO2_simple_molecule (activates), PC (activates), (S)-malate(2-)_simple_molecule (activates), NAD(+)_simple_molecule (activates), malate_space_dehydrogenase_space_2_complex (activates)
   PMID 16740313
- ammonium_simple_molecule: level 1 if sa11855 = 1 and sa11856 = 1 and sa11975 = 1 and sa11962 = 1; otherwise 0
   inputs: L-glutamate(2-)_simple_molecule (activates), H2O_simple_molecule (activates), NAD(+)_simple_molecule (activates), GLUD1 (activates)
- GMP_simple_molecule: level 1 if sa12297 = 1 and sa11856 = 1 and sa12293 = 1; otherwise 0
   inputs: GP4G_simple_molecule (activates), H2O_simple_molecule (activates), NUDT2 (activates)
- isocitric_space_acid_simple_molecule: level 1 if sa11922 = 1 and sa11955 = 1; otherwise 0
   inputs: citrate(3-)_simple_molecule (activates), ACO2 (activates)
   PMID 1946331, PMID 1052766

This is source (SBML model, repository sybila/biodivine-boolean-models).



Created by CaSQ 1.0.4